4-Hydroxyphenacyl alcohol (cpd19150) in ModelSEED biochemistry

formula C8H8O3, charge 0, mass 152.0; SMILES O=C(CO)c1ccc(O)cc1; InChIKey KLAKIAVEMQMVBT-UHFFFAOYSA-N

Synonyms: 2',4'-dihydroxyacetophenone; 2,4'-Dihydroxyacetophenone; 2,4'-dihydroxyacetophenone; 2-hydroxy-1-(4-hydroxyphenyl)ethanone; Resacetophenone; resacetophenone

KEGG C13635; MetaCyc CPD-242; ChEBI 35164

Formed in:
- O2 + 2,3-Bis(4-hydroxyphenyl)-1,2-propanediol => 3 H+ + 4-Hydroxybenzoate + 4-Hydroxyphenacyl alcohol (rxn34319)
- 2,3-Bis(4-hydroxyphenyl)-1,2-propanediol => 4-Hydroxybenzoate + 4-Hydroxyphenacyl alcohol (rxn39779)
Consumed in:
- O2 + 4-Hydroxyphenacyl alcohol => Formate + 2 H+ + 4-Hydroxybenzoate (rxn39287, EC 1.13.11.41)